A drug

## Properties
  Formula: C117H181N34O32PS
  Exact mass: 2637.3039
  Mol weight: 2638.94
  Type: Peptide
  Sequence: Arg Ile His Met Val Tyr Ser Lys Arg Ser Gly Lys Pro Arg Gly Tyr Ala Phe Ile Glu Tyr (Modification: 10-phosphono)

## Efficacy
  Immunomodulator

The drug described above: Forigerimod (USAN/INN)
KEGG drug D09904

## Comment
  Treatment of systemic lupus erythematosus (SLE)

## Cross-references
  CAS: 497156-60-2
  PubChem: 135626647
